A compound

Properties:
* Formula: C44H52N4O17
* Exact mass: 908.3327
* Mol weight: 908.90

Reactions:
* S-Adenosyl-L-methionine + Precorrin 3B <=> S-Adenosyl-L-homocysteine + this compound (R05180, EC 2.1.1.131)
* S-Adenosyl-L-methionine + this compound <=> S-Adenosyl-L-homocysteine + Precorrin 5 (R05181, EC 2.1.1.133)

Pathways:
* Porphyrin metabolism (map00860)
* Metabolic pathways (map01100)
* Biosynthesis of cofactors (map01240)

Modules:
* Cobalamin biosynthesis, aerobic, uroporphyrinogen III => precorrin 2 => cobyrinate a,c-diamide (M00925)

This compound is Precorrin 4.
KEGG compound C06407

Cross-references:
* PubChem: 8642
* ChEBI: 16430
* J-GLOBAL: J2.763.145B
